Compound: 2-Dehydropyranose
KEGG compound C15593

Reactions
* Pyranose + Acceptor <=> 2-Dehydropyranose + Reduced acceptor (R07347, EC 1.1.99.29)

Comment
* Generic compound in reaction hierarchy

Cross-references
* PubChem: 17396585
* ChEBI: 55396
